Ortholog: solute carrier family 5 (sodium/iodide cotransporter), member 5
KEGG ortholog K14385
Symbol: SLC5A5, NIS

Pathways
map04900 (map04900)
Thyroid hormone synthesis (map04918)

Diseases
Thyroid dyshormonogenesis (H00251)

Functional classification
KEGG Orthology (KO) > Brite Hierarchies > Protein families: signaling and cellular processes > Transporters
Transporters > Solute carrier family (SLC) > SLC5: Sodium glucose cotransporter

Genes in model organisms
Homo sapiens (human): SLC5A5
Mus musculus (house mouse): Slc5a5
Rattus norvegicus (rat): Slc5a5
Danio rerio (zebrafish): slc5a5

Cross-references
GO: 0015111
TC: 2.A.21.5.1

References
Wright EM. Glucose transport families SLC5 and SLC50. Mol Aspects Med 34:183-96 (2013) doi:10.1016/j.mam.2012.11.002
